Protein mannosylation in actinobacteria an enigmatic post-translational modification
Protein mannosylation in actinobacteria an enigmatic post-translational modification. Cameron B. King, et al. RSC Chem Biol. 2025 Dec 5;7(3). PMC12757957, F1

Predicted schematic of bacterial protein O-mannosylation pathway. We have used AlphaFold predicted structures of Corynebacterium glutamicum ATCC13032, Mycobacterium smegmatis and Cellulomonas fimi orthologues to illustrate proteins involved. The transmembrane GT-39 glycosylatransferase (From C. glutamicum, protein O-mannosyltransferase, UniprotID Q8NRZ6) catalyzes the transfer of a single β-d-mannose residue from a lipid donor, polyprenol phosphomannose (UndP-Man). Synthesis of the lipid donor occurs in the cytoplasm through successive reactions catalyzed by a polyprenol kinase on a C45–C75 polyprenol lipid (usually undecaprenol – Und) then a GT-2 family mannosyltransferase (shown here is the C. glutamicum polyprenol-phosphate β-d-mannosyltransferase, UniprotID Q8NQF7) on the resulting polyprenol phosphate (UndP). Once synthesized the lipid donor, UndP-Man, is flipped to face the periplasm by a hypothesized flippase enzyme where the mannose is transferred to a serine or threonine of a Sec or TAT secreted protein (from Cellulomonas fimi, Celf_3184 UniprotID Q8NLT5) in the periplasm/at the membrane surface. Additionally in the periplasm, the GT-87 enzyme PimE (From M. smegmatis UniprotID A0R2K8) extends the chain of mannose residues beyond the first on mannoproteins also using UndP-Man as a donor
